Relations between molecules in a Homo sapiens pathway from Biofactoid.
These relations were computed from reaction records, so a cited paper may support only one of the underlying steps.

- UBE2A changes the state of PCNA.
- PUM1 controls expression of PCNA, UBE2A.

Genes (3): PCNA, PUM1, UBE2A

Pathway: Systematic Analysis of Targets of Pumilio-Mediated mRNA Decay Reveals that PUM1 Repression by DNA Damage Activates Translesion Synthesis.